Causal activity model. Organism: Xenopus laevis.

1. activity of XB-GENE-17339618 [PMID 19450574]
   is causally upstream of or within cilium movement [PMID 19450574]; left/right axis specification [PMID 19450574]
2. activity of XB-GENE-17343763 [PMID 19450574]
   is causally upstream of or within cilium movement [PMID 19450574]; left/right axis specification [PMID 19450574]

Gene products: XB-GENE-17339618, XB-GENE-17343763

Model: XB-ART-39736: Flow on the right side of the gastrocoel roof plate is dispensable for symmetry breakage in the frog Xenopus laevis.